Transcription elongation factor GreA (greA, b3181, UniProt P0A6W5)

Organism: Escherichia coli K-12 MG1655
General function: regulation of DNA-templated transcription, elongation
Specific function: Necessary for efficient RNA polymerase transcription elongation past template-encoded arresting sites. The arresting sites in DNA have the property of trapping a certain fraction of elongating RNA polymerases that pass through, resulting in locked ternary complexes. Cleavage of the nascent transcript by cleavage factors such as GreA or GreB allows the resumption of elongation from the new 3'terminus. GreA releases sequences of 2 to 3 nucleotides.

Gene Ontology:
Function: bacterial-type RNA polymerase holo enzyme binding; cytoplasm; DNA binding; DNA-templated transcription, elongation; regulation of DNA-templated transcription, elongation